MNXR169309: reaction in the MetaNetX namespace

Reaction: CMP (MNXM1103302) + an N-acetyl-alpha-neuraminosyl-(2->8)-N-acetyl-alpha-neuraminosyl-(2->3)-beta-D-galactosyl-(1<->1')-N-acylsphing-4-enine (MNXM163295) = CMP-N-acetyl-beta-neuraminate (MNXM1103953) + a ganglioside GM4 (d18:1(4E)) (MNXM729037)
Not balanced or not checked.

The same reaction in each source database:
- Rhea 48924: a ganglioside GM4 (d18:1(4E)) + CMP-N-acetyl-beta-neuraminate = an N-acetyl-alpha-neuraminosyl-(2->8)-N-acetyl-alpha-neuraminosyl-(2->3)-beta-D-galactosyl-(1<->1')-N-acylsphing-4-enine + CMP + H(+)
